Spn
Organism: Mus musculus
Protein name: Leukosialin

Ligands in cell-cell communication lists:
1. Icam1 (Intercellular adhesion molecule 1): listed by CellChatDB v2, CellTalkDB, ConnectomeDB2025, LIANA mouse consensus, NicheNet v1; ICAM signalling; cell-cell contact; inferred from the human pair; predicted; PMID 1683685
2. Siglec1 (Sialoadhesin): listed by Baccin 2020, CellChatDB v2, ConnectomeDB2025; SN signalling; cell-cell contact; KEGG: mmu04514; membrane ligand; curators' verdict: correct; PMID 11238599
3. Bsg (Basigin): listed by CellTalkDB; PMID 17996943
4. Fyn (Tyrosine-protein kinase Fyn): listed by CellTalkDB; PMID 8910342
5. Lgals3 (Galectin-3): listed by NicheNet v1; predicted